EC 6.4.1.4: methylcrotonoyl-CoA carboxylase (BRENDA) (part 1 of 2)
Reaction: ATP + 3-methylcrotonoyl-CoA + HCO3- + H+ = ADP + phosphate + 3-methylglutaconyl-CoA
Class: Ligases > Forming carbon-carbon bonds > Ligases that form carbon-carbon bonds (only sub-subclass identified to date)
Synonyms: Carboxylase, methylcrotonyl coenzyme A, Methylcrotonyl coenzyme A carboxylase, beta-Methylcrotonyl coenzyme A carboxylase, beta-methylcrotonyl CoA carboxylase, Mcase, 3-methylcrotonyl-coenzyme A carboxylase, MCCase, 3-methylcrotonyl-CoA carboxylase, glutaconyl-CoA decarboxylase, glutaconyl-CoA:biotin carboxytransferase, methylcrotonyl-CoA carboxylase, beta-methylcrotonyl-CoA carboxylase, beta-MCC, 3-methylcrotonyl-CoA:carbon-dioxide ligase (ADP-forming), MCC, MCCC, 3-methylcrotonyl coenzyme A carboxylase, MC-CoA carboxylase, 3-methylcrotonyl CoA carboxylase, 3-MCC, MCCA, MCCB, PaMCC, 3-methylcrotonyl-coenzyme A, Pa-MCCase, 3-methylcrotonyl coenzyme-A carboxylase, liuD, liuB, Mcc2
BRENDA pathways: CO2 fixation in Crenarchaeota; leucine metabolism; lipid metabolism
KEGG pathways: Benzoate degradation; Biosynthesis of secondary metabolites; Butanoate metabolism; Fatty acid biosynthesis; Microbial metabolism in diverse environments; Propanoate metabolism; Pyruvate metabolism; Valine, leucine and isoleucine degradation
MetaCyc pathways: L-leucine degradation I; crotonate fermentation (to acetate and cyclohexane carboxylate); fatty acid biosynthesis initiation (type I); glutaryl-CoA degradation; jadomycin biosynthesis

Chandler, C.S.; Ballard, F.J. Distribution and degradation of biotin-containing carboxylases in human cell lines (1985), Biochem. J., 232, 385-393.
Organisms: Homo sapiens
Substrates and products: ATP + 3-methylcrotonoyl-CoA + HCO3- -> ADP + phosphate + 3-methylglutaconyl-CoA
Cofactors: biotin (enzyme contains biotin)
Source tissue: BEN cell; lung fibroblast cell line (HE(39)L); MCF-7 cell; T47D cell

Lau, E.P.; Cochran, B.C.; Munson, L.; Fall, R.R. Bovine kidney 3-methylcrotonyl-CoA and propionyl-CoA carboxylase: each enzyme contains nonidentical subunits (1979), Proc. Natl. Acad. Sci. USA, 76, 214-218.
Organisms: Bos taurus
Substrates and products: ATP + 3-methylcrotonoyl-CoA + HCO3- -> ADP + phosphate + 3-methylglutaconyl-CoA
Cofactors: biotin (enzyme contains biotin); biotin (biotin is bound to the heavier subunit)
Localisation: mitochondrion
Source tissue: kidney
Subunits: x * 62000, biotin-free subunit, + x * 80000, biotin-containing subunit, SDS-PAGE
Molecular weight: 62000 Da (x * 62000, biotin-free subunit, + x * 80000, biotin-containing subunit, SDS-PAGE); 80000 Da (x * 62000, biotin-free subunit, + x * 80000, biotin-containing subunit, SDS-PAGE)

Schiele, U.; Lynen, F. 3-Methylcrotonyl-CoA carboxylase from Achromobacter (1981), Methods Enzymol., 71, 781-791.
Organisms: Achromobacter sp.
Substrates and products: ATP + 3-methylcrotonoyl-CoA + HCO3- -> ADP + phosphate + 3-methylglutaconyl-CoA (r); ATP + 3-methylcrotonoyl-CoA + HCO3- -> ADP + phosphate + 3-methylglutaconyl-CoA (the forward reaction is about 10times faster than the reverse reaction); catalyzes ATP/ADP exchange reaction; catalyzes ATP/diphosphate exchange reaction
Cofactors: biotin (enzyme contains biotin); biotin (contains 4 molecules of biotin per enzyme complex)
Metals and ions: Mg2+ (Mg2+ or Mn2+ required); Mn2+ (Mn2+ or Mg2+ required)
Inhibitors (-): iodoacetamide (3-methylcrotonoyl-CoA protects against inactivation)
KM: 0.012 mM for 3-methylcrotonoyl-CoA; 0.083 mM for ATP; 2.17 mM for HCO3-
Specific activity: 9.36 µmol/min/mg
Subunits: octamer (4 * 78000, biotin-free subunit A, + 4 * 96000, biotin-containing subunit B)
Molecular weight: 78000 Da (4 * 78000, biotin-free subunit A, + 4 * 96000, biotin-containing subunit B); 96000 Da (4 * 78000, biotin-free subunit A, + 4 * 96000, biotin-containing subunit B); 700000-760000 Da
pH optimum: 7.9-8.3

Hector, M.L.; Cochran, B.C.; Logue, E.A.; Fall, R.R. Subcellular localization of methylcrotonyl-coenzyme A carboxylase in bovine kidney (1980), Arch. Biochem. Biophys., 199, 28-36.
Organisms: Bos taurus
Natural substrates and products: ATP + 3-methylcrotonoyl-CoA + HCO3- -> ? (enzyme of the leucine oxidative pathway)
Substrates and products: ATP + 3-methylcrotonoyl-CoA + HCO3- -> ADP + phosphate + 3-methylglutaconyl-CoA
Cofactors: biotin (enzyme contains biotin); biotin (biotin is bound to the heavier subunit)
Localisation: cytosol; mitochondrial inner membrane; mitochondrion
Source tissue: kidney

Lau, E.P.; Cochran, B.C.; Fall, R.R. Isolation of 3-methylcrotonyl-coenzyme A carboxylase from bovine kidney (1980), Arch. Biochem. Biophys., 205, 352-359.
Organisms: Bos taurus
Substrates and products: ATP + (2Z)-3-ethylcrotonoyl-CoA -> ADP + phosphate + 3-ethylglutaconyl-CoA (12% of the activity relative to 3-methylcrotonoyl-CoA); ATP + 3-methylcrotonoyl-CoA + HCO3- -> ADP + phosphate + 3-methylglutaconyl-CoA; ATP + acetoacetyl-CoA + HCO3- -> ? (12% of the activity relative to 3-methylcrotonoyl-CoA); ATP + crotonoyl-CoA + HCO3- -> ? ((E)-crotonoyl-CoA); ATP + crotonoyl-CoA + HCO3- -> ? (27% of the activity relative to 3-methylcrotonoyl-CoA); UTP + 3-methylcrotonoyl-CoA + HCO3- -> UDP + phosphate + 3-methylglutaconyl-CoA (at 62% of the activity relative to ATP)
Cofactors: biotin (enzyme contains biotin); biotin (contains 1 mol biotin per 157000 MW AB protomeric structure)
Metals and ions: Co2+ (divalent cation required, Co2+ activates at 34% of the efficiency relative to Mg2+); K+ (activates 7fold at 50 mM. Relative activation by monovalent cations in decreasing order: K+/ NH4+, Na+, Li+); Li+ (relative activation by monovalent cations in decreasing order: K+/ NH4+, Na+, Li+); Mg2+ (divalent cation required, Mg2+ is the best activator); Mn2+ (divalent cation required. Mn2+ activates with 85% of the efficiency relative to Mg2+); Na+ (relative activation by monovalent cations in decreasing order: K+/ NH4+, Na+, Li+); NH4+ (relative activation by monovalent cations in decreasing order: K+/ NH4+, Na+, Li+)
Inhibitors (-): (2E)-3-ethylcrotonoyl-CoA (competitive with respect to 3-methylcrotonoyl-CoA); (2Z)-geranoyl-CoA (competitive with respect to 3-methylcrotonoyl-CoA); butanoyl-CoA (competitive with respect to 3-methylcrotonoyl-CoA); NEM; p-hydroxymercuribenzoate (preincubation of the enzyme with ATP or ADP protects the enzyme, while 3-methylcrotonoyl-CoA provides only very slight protection); Phenylglyoxal (preincubation with ATP or ADP protects, preincubation with 3-methylcrotonoyl-CoA does not); propanoyl-CoA (competitive with respect to 3-methylcrotonoyl-CoA)
KM: 0.022 mM for (2Z)-3-ethylcrotonoyl-CoA; 0.075 mM for 3-methylcrotonoyl-CoA; 0.082 mM for ATP (kidney enzyme); 0.225 mM for (E)-crotonoyl-CoA; 1.8 mM for HCO3- (kidney enzyme)
Specific activity: 3.7 µmol/min/mg
Source tissue: kidney
Subunits: x * 61000, biotin-free subunit A, + x * 73500, biotin-containing subunit B
Molecular weight: 61000 Da (x * 61000, biotin-free subunit A, + x * 73500, biotin-containing subunit B); 73500 Da (x * 61000, biotin-free subunit A, + x * 73500, biotin-containing subunit B); 835000 Da (PAGE, gel filtration)
pH optimum: 8 (in presence of Mg2+ and K+)
pH range: 8-9 (pH 6.0: no activity, 8.0: maximal activity, pH 9.0: 50% of maximal activity)
Temperature optimum: 38 °C
Temperature range: 23-50 °C (23°C: 60% of maximal activity, 30°C: 75% of maximal activity, 50°C: 15% of maximal activity)
Storage: -20°C, 4 months, less than 20% loss of activity

Lau, E.P.; Fall, R.R. 3-Methylcrotonyl-CoA carboxylase from bovine kidney. EC 6.4.1.4. 3-Methylcrotonyl-CoA: carbon dioxide ligase (ADP-forming) (1981), Methods Enzymol., 71, 800-804.
Organisms: Bos taurus, Homo sapiens, Rattus norvegicus
Substrates and products: ATP + 3-methylcrotonoyl-CoA + HCO3- -> ADP + phosphate + 3-methylglutaconyl-CoA [Homo sapiens, Rattus norvegicus, Bos taurus]
Cofactors: biotin (enzyme contains biotin) [Homo sapiens, Rattus norvegicus, Bos taurus]; biotin (contains 1 mol biotin per 157000 MW AB protomeric structure) [Bos taurus]
Metals and ions: K+ (activated 4 to 5fold by K+ or NH4+, 50-100 mM, kidney enzyme) [Bos taurus]; NH4+ (activated 4 to 5fold by K+ or NH4+, 50-100 mM, kidney enzyme) [Bos taurus]
KM: 0.078 mM for 3-methylcrotonoyl-CoA (kidney enzyme) [Bos taurus]; 0.082 mM for ATP (kidney enzyme) [Bos taurus]; 1.8 mM for HCO3- (kidney enzyme) [Bos taurus]
Specific activity: 3.84 µmol/min/mg (kidney enzyme) [Bos taurus]
Localisation: mitochondrial inner membrane [Bos taurus]; mitochondrion [Bos taurus]
Source tissue: adrenal gland [Bos taurus]; kidney [Rattus norvegicus, Bos taurus]; liver [Rattus norvegicus, Bos taurus]; lung [Bos taurus]; placenta [Homo sapiens]; skeletal muscle [Bos taurus]
Molecular weight: 835000 Da (PAGE, gel filtration) [Bos taurus]
Purification: kidney enzyme [Bos taurus]

Fall, R.R. 3-Methylcrotonyl-CoA and geranyl-CoA carboxylases from Pseudomonas citronellolis (1981), Methods Enzymol., 71, 791-799.
Organisms: Pseudomonas citronellolis
Substrates and products: ATP + 3-methylcrotonoyl-CoA + HCO3- -> ADP + phosphate + 3-methylglutaconyl-CoA; ATP + crotonoyl-CoA + HCO3- -> ? ((E)-crotonoyl-CoA); ATP + crotonoyl-CoA + HCO3- -> ? (44% of the activity relative to 3-methylcrotonoyl-CoA)
Cofactors: biotin (enzyme contains biotin); biotin (biotin is bound to the heavier subunit)
KM: 0.043 mM for 3-methylcrotonoyl-CoA; 0.138 mM for (E)-crotonoyl-CoA
Specific activity: 10.54 µmol/min/mg
Subunits: octamer (4 * 63000, biotin-free subunit A, + x * 73000, biotin-containing subunit B)
Molecular weight: 63000 Da (4 * 63000, biotin-free subunit A, + x * 73000, biotin-containing subunit B); 73000 Da (4 * 63000, biotin-free subunit A, + x * 73000, biotin-containing subunit B); 520000-580000 Da (gel filtration)
Storage: -80°C, approximately 25% loss of activity per month

Fall, R.R.; Hector, M.L. Acyl-coenzyme A carboxylases. Homologous 3-methylcrotonyl-CoA and geranyl-CoA carboxylase from Pseudomonas citronellolis (1977), Biochemistry, 16, 4000-4005.
Organisms: Pseudomonas citronellolis
Substrates and products: ATP + 3-methylcrotonoyl-CoA + HCO3- -> ADP + phosphate + 3-methylglutaconyl-CoA
Cofactors: biotin (enzyme contains biotin); biotin (contains 1 mol biotin per 157000 MW AB protomeric structure)
Inhibitors (-): Avidin (irreversible inhibition)
Specific activity: 10.54 µmol/min/mg
Subunits: x * 63000 + x * 73000, SDS-PAGE
Molecular weight: 63000 Da (x * 63000 + x * 73000, SDS-PAGE); 73000 Da (x * 63000 + x * 73000, SDS-PAGE); 520000-580000 Da (gel filtration)

Hector, M.L.; Fall, R.R. Evidence for distinct 3-methylcrotonyl-CoA and geranyl-CoA carboxylases in Pseudomonas citronellolis (1976), Biochem. Biophys. Res. Commun., 71, 746-753.
Organisms: Pseudomonas citronellolis
Substrates and products: ATP + 3-methylcrotonoyl-CoA + HCO3- -> ADP + phosphate + 3-methylglutaconyl-CoA
Cofactors: biotin (enzyme contains biotin)
Thermal stability: 40 °C (1 min, 50% loss of activity)

Schiele, U.; Niedermeier, R.; Sturzer, M.; Lynen, F. Investigations of the structure of 3-methylcrotonyl-CoA carboxylase from Achromobacter (1975), Eur. J. Biochem., 60, 259-266.
Organisms: Achromobacter sp., Achromobacter sp. IVS
Protein: IVS [Achromobacter sp., Achromobacter sp. IVS]
Substrates and products: ATP + 3-methylcrotonoyl-CoA + HCO3- -> ADP + phosphate + 3-methylglutaconyl-CoA [Achromobacter sp., Achromobacter sp. IVS]
Cofactors: biotin (enzyme contains biotin) [Achromobacter sp.]; biotin (biotin is bound to the heavier subunit) [Achromobacter sp.]
Subunits: x * 78000, biotin-free subunit A, + x * 96000, biotin-containing subunit, SDS-PAGE [Achromobacter sp.]
Molecular weight: 78000 Da (x * 78000, biotin-free subunit A, + x * 96000, biotin-containing subunit, SDS-PAGE) [Achromobacter sp.]; 96000 Da (x * 78000, biotin-free subunit A, + x * 96000, biotin-containing subunit, SDS-PAGE) [Achromobacter sp.]; 760000 Da (analytical ultracentrifugation) [Achromobacter sp.]

Ghneim, H.K.; Noy, G.; Bartlett, K. Biotin-dependent carboxylases and cultured human fibroblasts (1981), Biochem. Soc. Trans., 9, 405-406.
Organisms: Homo sapiens
Substrates and products: ATP + 3-methylcrotonoyl-CoA + HCO3- -> ADP + phosphate + 3-methylglutaconyl-CoA
Cofactors: biotin (enzyme contains biotin)
Source tissue: BEN cell; fibroblast cell line; lung fibroblast cell line (HE(39)L); MCF-7 cell; T47D cell

Clauss, M.; Motel, A.; Lichtenthaler, H.K. Studies on the plant methylcrotonyl-CoA carboxylase (1993), J. Plant Physiol., 141, 508-511.
Organisms: Hordeum vulgare, Lens culinaris, Pisum sativum, Zea mays
Substrates and products: ATP + 3-methylcrotonoyl-CoA + HCO3- -> ADP + phosphate + 3-methylglutaconyl-CoA [Hordeum vulgare, Pisum sativum, Zea mays, Lens culinaris]
Cofactors: biotin (enzyme contains biotin) [Pisum sativum, Zea mays, Lens culinaris]
Inhibitors (-): not inhibited by two herbicide groups known to be strong inhibitors of the acetyl-CoA carboxylases [Hordeum vulgare, Zea mays]
Specific activity: 0.1182 µmol/min/mg [Hordeum vulgare]
Localisation: mitochondrion [Hordeum vulgare, Pisum sativum]
Source tissue: shoot [Hordeum vulgare, Lens culinaris]

Alban, C.; Baldet, P.; Axiotis, S.; Douce, R. Purification and characterization of 3-methylcrotonyl-coenzyme A carboxylase from higher plant mitochondria (1993), Plant Physiol., 102, 957-965.
Organisms: Pisum sativum, Solanum tuberosum
Reaction and mechanism: ATP + 3-methylcrotonoyl-CoA + HCO3- + H+ = ADP + phosphate + 3-methylglutaconyl-CoA (bi bi uni uni ping-pong mechanism, i.e. double-displacement kinetic mechanism) [Pisum sativum]
Substrates and products: ATP + 3-methylcrotonoyl-CoA + HCO3- -> ADP + phosphate + 3-methylglutaconyl-CoA [Pisum sativum, Solanum tuberosum]
Cofactors: biotin (1 mol of biotin per 128000 MW protein) [Solanum tuberosum]; biotin (1 mol of biotin per 133000 MW protein) [Pisum sativum]
Metals and ions: K+ (1.1 to 1.2fold stimulation in presence of 20 mM KCl. Inhibition at concentrations higher than 50 mM) [Pisum sativum, Solanum tuberosum]; Mg2+ (maximal activation at 3 mM Mg2+ in presence of 1 mM ATP) [Solanum tuberosum]; Mg2+ (maximal activation at 2.5 mM Mg2+ in presence of 1 mM ATP) [Pisum sativum]; Mg2+ (Mg2+ required) [Pisum sativum, Solanum tuberosum]
Inhibitors (-): ADP (ADP and phosphate inhibit enzyme activity in an additive mode) [Pisum sativum]; KCl (1.2fold stimulation in presence of 20 mM KCl. Inhibition at concentrations higher than 50 mM) [Pisum sativum, Solanum tuberosum]; Mg2+ (above 5 mM Mg2+, at 1 mM ATP) [Pisum sativum, Solanum tuberosum]; neither the cyclohexanedione herbicide sethoxydim nor the aryloxyphenoxypropionic acid herbicide diclofop-methyl affect enzyme activity [Pisum sativum, Solanum tuberosum]; NEM [Pisum sativum]; Phenylglyoxal [Pisum sativum]; phosphate (ADP and phosphate inhibit enzyme activity in an additive mode) [Pisum sativum]
KM: 0.07 mM for ATP [Solanum tuberosum]; 0.1 mM for 3-methylcrotonoyl-CoA [Solanum tuberosum]; 0.1 mM for 3-methylcrotonoyl-CoA (ATP) [Pisum sativum]; 0.34 mM for HCO3- [Solanum tuberosum]; 0.9 mM for HCO3- [Pisum sativum]
Specific activity: 2.77 µmol/min/mg [Solanum tuberosum]; 4.5 µmol/min/mg [Pisum sativum]
Source tissue: leaf [Pisum sativum]; tuber [Solanum tuberosum]
Subunits: octamer (4 * 76000, biotin-containing subunit, + 4 * 54000, biotin-free subunit, SDS-PAGE) [Pisum sativum]; octamer (4 * 74000, biotin-containing subunit, + 4 * 53000, biotin-free subunit, SDS-PAGE) [Solanum tuberosum]
Molecular weight: 53000 Da (4 * 74000, biotin-containing subunit, + 4 * 53000, biotin-free subunit, SDS-PAGE) [Solanum tuberosum]; 54000 Da (4 * 76000, biotin-containing subunit, + 4 * 54000, biotin-free subunit, SDS-PAGE) [Pisum sativum]; 74000 Da (4 * 74000, biotin-containing subunit, + 4 * 53000, biotin-free subunit, SDS-PAGE) [Solanum tuberosum]; 76000 Da (4 * 76000, biotin-containing subunit, + 4 * 54000, biotin-free subunit, SDS-PAGE) [Pisum sativum]; 500000 Da (gel filtration) [Solanum tuberosum]; 530000 Da (gel filtration) [Pisum sativum]
pH optimum: 8-8.2 [Solanum tuberosum]; 8.3 [Pisum sativum]
Temperature optimum: 35 °C [Pisum sativum]; 38 °C [Solanum tuberosum]

Baldet, P.; Alban, C.; Axiotis, S.; Douce, R. Characterization of biotin and 3-methylcrotonyl-coenzyme A carboxylase in higher plant mitochondria (1992), Plant Physiol., 99, 450-455.
Organisms: Pisum sativum
Substrates and products: ATP + 3-methylcrotonoyl-CoA + HCO3- -> ADP + phosphate + 3-methylglutaconyl-CoA
Metals and ions: Mg2+ (divalent metal ion required, maximal activity at 6 mM Mg2+)
Inhibitors (-): Mg2+ (above 8 mM); streptavidin
KM: 0.05 mM for 3-methylcrotonoyl-CoA; 0.16 mM for ATP; 2.2 mM for HCO3-
Localisation: mitochondrial matrix (soluble matrix); mitochondrion
Source tissue: leaf
pH optimum: 7.5-9 (7.5: about 30% of maximal activity, 9.0: about 85% of maximal activity); 8.3

Diez, T.A.; Wurtele, E.S.; Nikolau, B.J. Purification and characterization of 3-methylcrotonyl-coenzyme-A carboxylase from leaves of Zea mays (1994), Arch. Biochem. Biophys., 310, 64-75.
Organisms: Zea mays
Reaction and mechanism: ATP + 3-methylcrotonoyl-CoA + HCO3- + H+ = ADP + phosphate + 3-methylglutaconyl-CoA (ATP and HCO3- bind sequentially to the enzyme. ATP and 3-methylcrotonoyl-CoA bind in ping-pong fashion)
Substrates and products: ATP + 3-methylcrotonoyl-CoA + HCO3- -> ADP + phosphate + 3-methylglutaconyl-CoA; ATP + acetoacetyl-CoA + HCO3- -> ? (acetoacetyl-CoA inhibits, no activity as substrate); ATP + crotonoyl-CoA + HCO3- -> ?
Metals and ions: Co2+ (activates with 57% of the efficiency relative to Mg2+); Cs+ (monovalent cations activate, K+, Cs+, Rb+ or NH4+); K+ (monovalent cations activate, K+, Cs+, Rb+ or NH4+); Mg2+ (maximal activity at 2 mM Mg2+, at ATP concentrations 0.025 mM, 0.05 mM or 1 mM); Mg2+ (divalent cation required, Mg2+ is the best activator); Mn2+ (activates with 77% of the efficiency relative to Mg2+); NH4+ (monovalent cations activate, K+, Cs+, Rb+ or NH4+); Rb+ (monovalent cations activate, K+, Cs+, Rb+ or NH4+. Maximal activity obtained with Rb+)
Inhibitors (-): (E)-2-methyl-2-butenoyl-CoA (weak); acetoacetyl-CoA; ATP; butanoyl-CoA (weak); isobutanoyl-CoA (weak); Li+ (slight inhibition); n-hexanoyl-CoA (weak); Na+ (slight inhibition); p-hydroxymercuribenzoate; pentanoyl-CoA (weak); Phenylglyoxal (3-methylcrotonoyl-CoA or ATP protects)
KM: 0.011 mM for 3-methylcrotonoyl-CoA; 0.02 mM for ATP; 0.11 mM for crotonoyl-CoA; 0.8 mM for HCO3-
Specific activity: 0.206 µmol/min/mg
Source tissue: leaf
Subunits: dodecamer (6 * 58500 + 6 * 80000, SDS-PAGE)
Molecular weight: 58500 Da (6 * 58500 + 6 * 80000, SDS-PAGE); 80000 Da (6 * 58500 + 6 * 80000, SDS-PAGE); 835000 Da (PAGE, gel filtration)
pH optimum: 8
pH range: 6.8-10.1 (6.8: more than 70% of maximal activity, 9.5: more than 70% of maximal activity, 10.1: 33% of maximal activity)
Storage: -20°C, for at least 3 months without loss of activity

Lau, E.P.; Gibson, K.M.; Fall, R.R. Alternate microbial strategies for the metabolism of a 3-methyl branched alkanoic acid (1980), Curr. Microbiol., 4, 163-167.
Organisms: Arthrobacter sp., Mycobacterium sp., Pseudomonas citronellolis
Natural substrates and products: ATP + 3-methylcrotonoyl-CoA + HCO3- -> ? (induction with 3-methylcrotonoyl-CoA as growth substrate. No activity with 3-methylpentanoate as growth substrate) [Pseudomonas citronellolis, Arthrobacter sp., Mycobacterium sp.]
Substrates and products: ATP + 3-methylcrotonoyl-CoA + HCO3- -> ADP + phosphate + 3-methylglutaconyl-CoA [Pseudomonas citronellolis, Arthrobacter sp., Mycobacterium sp.]
Source tissue: culture condition:3-methylcrotonoyl-CoA-grown cell (No activity with 3-methylpentanoate as growth substrate) [Pseudomonas citronellolis, Arthrobacter sp., Mycobacterium sp.]

Weaver, L.M.; Lebrun, L.; Franklin, A.; Huang, L.; Hoffman, N.; Wurtele, E.S.; Nikolau, B.J. Molecular cloning of the biotinylated subunit of 3-methylcrotonyl-coenzyme A carboxylase of Arabidopsis thaliana (1995), Plant Physiol., 107, 1013-1014.
Organisms: Arabidopsis thaliana
Substrates and products: ATP + 3-methylcrotonoyl-CoA + HCO3- -> ADP + phosphate + 3-methylglutaconyl-CoA

Wang, X.; Wurtele, E.S.; Keller, G.; McKean, A.L.; Nikolau, B.J. Molecular cloning of cDNAs and genes coding for beta-methylcrotonyl-CoA carboxylase of tomato (1994), J. Biol. Chem., 269, 11760-11768.
Organisms: Solanum lycopersicum
Substrates and products: ATP + 3-methylcrotonoyl-CoA + HCO3- -> ADP + phosphate + 3-methylglutaconyl-CoA

Braune, A.; Bendrat, K.; Rospert, S.; Buckel, W. The sodium ion translocating glutaconyl-CoA decarboxylase from Acidaminococcus fermentans: cloning and function of the genes forming a second operon (1999), Mol. Microbiol., 31, 473-487.
Organisms: Acidaminococcus fermentans
Natural substrates and products: ATP + 3-methylcrotonyl-CoA + HCO3- <=> ADP + phosphate + 3-methylglutaconyl-CoA (key enzyme in the fermentation of glutamate to ammonia, carbon dioxide, hydrogen, acetate and butyrate)
Substrates and products: ATP + 3-methylcrotonyl-CoA + HCO3- <=> ADP + phosphate + 3-methylglutaconyl-CoA; glutaconyl-CoA + H+ <=> crotonyl-CoA + CO2
Subunits: tetramer (1 * 65000 + 1 * 36000 + 1 * 25000 + 1 * 14000, alpha GcdA, beta GcdB, gamma GcdC, delta GcdD, SDS-PAGE, 1 * 64300 + 1 * 38902 + 1 * 14133 + 1 * 11624, alpha GcdA, beta GcdB, gamma GcdC, delta GcdD, amino acid sequence)
Molecular weight: 11624 Da (1 * 65000 + 1 * 36000 + 1 * 25000 + 1 * 14000, alpha GcdA, beta GcdB, gamma GcdC, delta GcdD, SDS-PAGE, 1 * 64300 + 1 * 38902 + 1 * 14133 + 1 * 11624, alpha GcdA, beta GcdB, gamma GcdC, delta GcdD, amino acid sequence); 14000 Da (1 * 65000 + 1 * 36000 + 1 * 25000 + 1 * 14000, alpha GcdA, beta GcdB, gamma GcdC, delta GcdD, SDS-PAGE, 1 * 64300 + 1 * 38902 + 1 * 14133 + 1 * 11624, alpha GcdA, beta GcdB, gamma GcdC, delta GcdD, amino acid sequence); 14133 Da (1 * 65000 + 1 * 36000 + 1 * 25000 + 1 * 14000, alpha GcdA, beta GcdB, gamma GcdC, delta GcdD, SDS-PAGE, 1 * 64300 + 1 * 38902 + 1 * 14133 + 1 * 11624, alpha GcdA, beta GcdB, gamma GcdC, delta GcdD, amino acid sequence); 25000 Da (1 * 65000 + 1 * 36000 + 1 * 25000 + 1 * 14000, alpha GcdA, beta GcdB, gamma GcdC, delta GcdD, SDS-PAGE, 1 * 64300 + 1 * 38902 + 1 * 14133 + 1 * 11624, alpha GcdA, beta GcdB, gamma GcdC, delta GcdD, amino acid sequence); 36000 Da (1 * 65000 + 1 * 36000 + 1 * 25000 + 1 * 14000, alpha GcdA, beta GcdB, gamma GcdC, delta GcdD, SDS-PAGE, 1 * 64300 + 1 * 38902 + 1 * 14133 + 1 * 11624, alpha GcdA, beta GcdB, gamma GcdC, delta GcdD, amino acid sequence); 38902 Da (1 * 65000 + 1 * 36000 + 1 * 25000 + 1 * 14000, alpha GcdA, beta GcdB, gamma GcdC, delta GcdD, SDS-PAGE, 1 * 64300 + 1 * 38902 + 1 * 14133 + 1 * 11624, alpha GcdA, beta GcdB, gamma GcdC, delta GcdD, amino acid sequence); 64300 Da (1 * 65000 + 1 * 36000 + 1 * 25000 + 1 * 14000, alpha GcdA, beta GcdB, gamma GcdC, delta GcdD, SDS-PAGE, 1 * 64300 + 1 * 38902 + 1 * 14133 + 1 * 11624, alpha GcdA, beta GcdB, gamma GcdC, delta GcdD, amino acid sequence); 65000 Da (1 * 65000 + 1 * 36000 + 1 * 25000 + 1 * 14000, alpha GcdA, beta GcdB, gamma GcdC, delta GcdD, SDS-PAGE, 1 * 64300 + 1 * 38902 + 1 * 14133 + 1 * 11624, alpha GcdA, beta GcdB, gamma GcdC, delta GcdD, amino acid sequence)
Cloning: decarboxylase operon cloned and sequenced, overproduced in Escherichia coli
Purification: recombinant alpha-subunit
Names used: glutaconyl-CoA decarboxylase; glutaconyl-CoA:biotin carboxytransferase

McKean, A.L.; Ke, J.; Song, J.; Che, P.; Achenbach, S.; Nikolau, B.J.; Wurtele, E.S. Molecular characterization of the non-biotin-containing subunit of 3-methylcrotonyl-CoA carboxylase (2000), J. Biol. Chem., 275, 5582-5590.
Organisms: Arabidopsis thaliana, Arabidopsis sp.
Protein: MCCB (Q9LDD8) (ecotype Columbia) [Arabidopsis thaliana]
Natural substrates and products: ATP + 3-methylcrotonyl-CoA + HCO3- => ADP + phosphate + 3-methylglutaconyl-CoA (pivotal reaction required for both leucine catabolism and isoprenoid metabolism) [Arabidopsis thaliana]
Substrates and products: ATP + 3-methylcrotonyl-CoA + HCO3- => ADP + phosphate + 3-methylglutaconyl-CoA [Arabidopsis thaliana]
Subunits: polymer (x * 85000 + x * 60000, heteromeric enzyme composed of biotin-containing MCC-A and non-biotin-containing MCC-B subunits) [Arabidopsis thaliana]
Molecular weight: 60000 Da (x * 85000 + x * 60000, heteromeric enzyme composed of biotin-containing MCC-A and non-biotin-containing MCC-B subunits) [Arabidopsis thaliana]; 85000 Da (x * 85000 + x * 60000, heteromeric enzyme composed of biotin-containing MCC-A and non-biotin-containing MCC-B subunits) [Arabidopsis thaliana]; 900000 Da (nondenaturing PAGE, gel filtration) [Arabidopsis thaliana]
Cloning: cDNA cloned and expressed in Escherichia coli [Arabidopsis sp.]
Application: agriculture (MCCase is of significance in comprehending how the mevalonate shunt can divert carbon away from the biosynthesis of isoprenoids, such as cholesterol, which has major implications in the prevention of vascular degenerate diseases) [Arabidopsis thaliana]
Names used: 3-methylcrotonyl-CoA carboxylase [Arabidopsis thaliana]; 3-methylcrotonyl-CoA:carbon-dioxide ligase (ADP-forming) [Arabidopsis thaliana]; MCCase [Arabidopsis thaliana]

Bixel, M.G.; Hamprecht, B. Immunocytochemical localization of beta-methylcrotonyl-CoA carboxylase in astroglial cells and neurons in culture (2000), J. Neurochem., 74, 1059-1067.
Organisms: Rattus norvegicus, Rattus norvegicus Wistar
Protein: Wistar strain; rat, Wistar [Rattus norvegicus]; Wistar strain [Rattus norvegicus Wistar]
Natural substrates and products: ATP + 3-methylcrotonyl-CoA + HCO3- => ADP + phosphate + 3-methylglutaconyl-CoA (irreversible catabolic pathway of leucine) [Rattus norvegicus, Rattus norvegicus Wistar]
Substrates and products: ATP + 3-methylcrotonyl-CoA + HCO3- => ADP + phosphate + 3-methylglutaconyl-CoA [Rattus norvegicus, Rattus norvegicus Wistar]
Specific activity: specific activity 500 mU/mg [Rattus norvegicus]
Localisation: mitochondrion [Rattus norvegicus]
Subunits: dimer (1 * 60000 + 1 * 72000, SDS-PAGE, Western Blot) [Rattus norvegicus]
Molecular weight: 60000 Da (1 * 60000 + 1 * 72000, SDS-PAGE, Western Blot) [Rattus norvegicus]; 72000 Da (1 * 60000 + 1 * 72000, SDS-PAGE, Western Blot) [Rattus norvegicus]
Stability: very unstable, even in presence of potential stabilizing agents such as dithiothreitol, EDTA and glycerol 50% of beta-MCC activity is lost in 24 h [Rattus norvegicus]
Names used: beta-MCC [Rattus norvegicus]; beta-methylcrotonyl-CoA carboxylase [Rattus norvegicus]

Wiedmann, S.; Eudy, J.D.; Zempleni, J. Biotin supplementation increases expression of genes encoding interferon-gamma, interleukin-1beta, and 3-methylcrotonyl-CoA carboxylase, and decreases expression of the gene encoding interleukin-4 in human peripheral blood mononuclear cells (2003), J. Nutr., 133, 716-719.
Organisms: Homo sapiens
Protein: human, healthy caucasian adults
Natural substrates and products: ATP + 3-methylcrotonyl-CoA + HCO3- => ADP + phosphate + 3-methylglutaconyl-CoA (catalyzes essential steps in the metabolism of amino acids)
Substrates and products: ATP + 3-methylcrotonyl-CoA + HCO3- => ADP + phosphate + 3-methylglutaconyl-CoA
Cofactors: biotin (plays a role in regualtion of gene expression in addition to its role as a covalently bound group, biotin supplementation causes increase expression of the gene encoding 3-methylcrotonyl-CoA carboxylase alpha chain)
Cloning: reverse transcriptase PCR

Maier, A.; Lichtenthaler, H.K. Methylcrotonyl-CoA carboxylase from barley (Hordeum vulgare). Purification, kinetic characterization, and senescence-related induction of activity (1998), J. Plant Physiol., 152, 213-221.
Organisms: Hordeum vulgare
Protein: barley
Substrates and products: ATP + 3-methylcrotonyl-CoA + HCO3- <=> ADP + phosphate + 3-methylglutaconyl-CoA
Metals and ions: Mg2+ (carboxylation of methylcrotonyl-CoA is Mg2+-dependent)
Activators (+): activity is stimulated by continuous darkness
Inhibitors (-): acetoacetyl-CoA (95% inhibition); palmitoyl-CoA (25% inhibition)
KM: 2.8 mM for bicarbonate (experimental conditions not available); 21 mM for ATP (experimental conditions not available); 31 mM for 3-methylcrotonoyl-CoA (experimental conditions not available)
Subunits: heterodimer (1 * 60000 + 1 * 85000)
Molecular weight: 60000 Da (1 * 60000 + 1 * 85000); 85000 Da (1 * 60000 + 1 * 85000); 660000 Da
pH optimum: 8-8.3
Temperature optimum: 45 °C
Names used: methylcrotonyl-CoA carboxylase

Wurtele, E.S.; Nikolau, B.J. Characterization of 3-methylcrotonyl-CoA carboxylase from plants (2000), Methods Enzymol., 324, 280-292.
Organisms: Daucus carota, Glycine max, Hordeum vulgare, Pisum sativum, Solanum lycopersicum, Solanum tuberosum, Zea mays
Protein: carrot [Daucus carota]; soybean, cv. Corsoy 79 [Glycine max]; barley [Hordeum vulgare]; pea [Pisum sativum]; tomato [Solanum lycopersicum]; potato [Solanum tuberosum]; maize [Zea mays]
Natural substrates and products: ATP + 3-methylcrotonyl-CoA + HCO3- => ADP + phosphate + 3-methylglutaconyl-CoA (in addition to leucine catabolism required for the operation of the mevalonate shunt) [Hordeum vulgare, Pisum sativum, Zea mays, Solanum tuberosum, Glycine max, Daucus carota, Solanum lycopersicum]
Substrates and products: ATP + 3-methylcrotonyl-CoA + HCO3- => ADP + phosphate + 3-methylglutaconyl-CoA [Hordeum vulgare, Pisum sativum, Zea mays, Solanum tuberosum, Glycine max, Daucus carota, Solanum lycopersicum]; ATP + crotonyl-CoA + HCO3- => ADP + phosphate + glutaconyl-CoA (much poorer substrate) [Hordeum vulgare, Pisum sativum, Zea mays, Solanum tuberosum, Glycine max, Daucus carota]; acetoacetyl-CoA is no substrate [Hordeum vulgare, Pisum sativum, Zea mays, Solanum tuberosum, Glycine max, Daucus carota]
Metals and ions: Co2+ (requirement for free Mg2+ ions can be partially replaced by Mn2+ or Co2+, but not by Zn2+) [Hordeum vulgare, Pisum sativum, Zea mays, Solanum tuberosum, Glycine max, Daucus carota]; Cs+ (activator) [Hordeum vulgare, Pisum sativum, Zea mays, Solanum tuberosum, Glycine max, Daucus carota]; K+ (activator) [Hordeum vulgare, Pisum sativum, Zea mays, Solanum tuberosum, Glycine max, Daucus carota]; Mg2+ (requires free Mg2+ ions for activation, in excess of thatrequired to complex ATP) [Hordeum vulgare, Pisum sativum, Zea mays, Solanum tuberosum, Glycine max, Daucus carota]; Mn2+ (requirement for free Mg2+ ions can be partially replaced by Mn2+ or Co2+, but not by Zn2+) [Hordeum vulgare, Pisum sativum, Zea mays, Solanum tuberosum, Glycine max, Daucus carota]; NH4+ (activator) [Hordeum vulgare, Pisum sativum, Zea mays, Solanum tuberosum, Glycine max, Daucus carota]; Rb+ (activator) [Hordeum vulgare, Pisum sativum, Zea mays, Solanum tuberosum, Glycine max, Daucus carota]
Inhibitors (-): acetoacetyl-CoA [Daucus carota, Glycine max, Hordeum vulgare, Pisum sativum, Solanum tuberosum, Zea mays]; Li+ [Daucus carota, Glycine max, Hordeum vulgare, Pisum sativum, Solanum tuberosum, Zea mays]; Na+ [Daucus carota, Glycine max, Hordeum vulgare, Pisum sativum, Solanum tuberosum, Zea mays]
KM: 0.01-0.05 mM for 3-methylcrotonoyl-CoA (pH 8.0, 37°C) [Hordeum vulgare, Pisum sativum, Zea mays, Solanum tuberosum, Glycine max, Daucus carota]; 0.02 mM for ATP (pH 8.0, 37°C) [Hordeum vulgare, Pisum sativum, Zea mays, Solanum tuberosum, Glycine max, Daucus carota]; 0.82 mM for 3-methylcrotonoyl-CoA (pH 8.0, 37°C) [Hordeum vulgare, Pisum sativum, Zea mays, Solanum tuberosum, Glycine max, Daucus carota]
Specific activity: 0.2062 µmol/min/mg [Zea mays]; 0.3367 µmol/min/mg [Glycine max]
Localisation: mitochondrion [Daucus carota]
Subunits: dodecamer (6 * 800000 + 6 * 60000) [Zea mays, Glycine max, Daucus carota, Solanum lycopersicum]; octamer (4 * 80000 + 4 * 60000, SDS-PAGE) [Pisum sativum, Solanum tuberosum]
Molecular weight: 60000 Da (4 * 80000 + 4 * 60000, SDS-PAGE) [Pisum sativum, Solanum tuberosum]; 60000 Da (6 * 800000 + 6 * 60000) [Zea mays, Glycine max, Daucus carota, Solanum lycopersicum]; 80000 Da (4 * 80000 + 4 * 60000, SDS-PAGE) [Pisum sativum, Solanum tuberosum]; 500000 Da (gel filtration) [Pisum sativum, Solanum tuberosum]; 800000 Da (6 * 800000 + 6 * 60000) [Zea mays, Glycine max, Daucus carota, Solanum lycopersicum]; 800000-900000 Da (nondenaturing PAGE) [Zea mays, Glycine max, Daucus carota, Solanum lycopersicum]
pH optimum: 8-8.5 [Hordeum vulgare, Pisum sativum, Zea mays, Solanum tuberosum, Glycine max, Daucus carota]
Stability: MCCase extracted with 0.1 M Tris-HCl pH 8.0 is relatively unstable, enzyme is completely inactive 2-3 days after extraction, changing of pH or addition of bovine serum albumin fails to stabilize the enzyme [Glycine max]
Storage: -20°C, purified rnzyme can be stored up to 6 months with minimal loss of activity [Zea mays]
Names used: 3-methylcrotonyl-CoA carboxylase [Hordeum vulgare, Pisum sativum, Zea mays, Solanum tuberosum, Glycine max, Daucus carota, Solanum lycopersicum]